Olmesartan Medoxomil
Rattus norvegicus, Comparative Toxicogenomics Database, MeSH D000068557

Olmesartan Medoxomil results in decreased expression of mRNA:
- Col1a1, Fasn, Serpine1, Srebf1 (PMID 18501344)
- Edn1, Nppb, Tgfb1 (PMID 16336959)

Olmesartan Medoxomil results in decreased expression of protein:
- Tnf (PMID 18501344)

Interactions in context:
- Olmesartan Medoxomil inhibits the reaction [Acetic Acid results in increased expression of BAX protein] (PMID 30594690)
- Olmesartan Medoxomil inhibits the reaction [Acetic Acid results in decreased expression of BCL2 protein] (PMID 30594690)
- Olmesartan Medoxomil inhibits the reaction [Acetic Acid results in increased expression of CASP3 protein] (PMID 30594690)
- Olmesartan Medoxomil inhibits the reaction [Acetic Acid results in decreased activity of CAT protein] (PMID 30594690)
- Olmesartan Medoxomil inhibits the reaction [Acetic Acid results in increased expression of CRP protein] (PMID 30594690)
- Olmesartan Medoxomil inhibits the reaction [Acetic Acid results in decreased expression of HMOX1 mRNA] (PMID 30594690)
- Olmesartan Medoxomil inhibits the reaction [Acetic Acid results in decreased expression of IL10 protein] (PMID 30594690)
- Olmesartan Medoxomil inhibits the reaction [Acetic Acid results in increased expression of IL1B protein] (PMID 30594690)
- Olmesartan Medoxomil inhibits the reaction [Acetic Acid results in increased expression of IL6 protein] (PMID 30594690)
- Olmesartan Medoxomil inhibits the reaction [Acetic Acid results in increased activity of MPO protein] (PMID 30594690)
- Olmesartan Medoxomil inhibits the reaction [Dextran Sulfate results in increased activity of MPO protein] (PMID 23665423)
- Olmesartan Medoxomil inhibits the reaction [Acetic Acid results in decreased expression of NFE2L2 mRNA] (PMID 30594690)
- Olmesartan Medoxomil inhibits the reaction [Acetic Acid results in decreased expression of NFKBIA protein] (PMID 30594690)
- Olmesartan Medoxomil inhibits the reaction [Acetic Acid results in increased expression of NFKBIA mRNA] (PMID 30594690)
- Olmesartan Medoxomil inhibits the reaction [Acetic Acid results in increased expression of RELA mRNA] (PMID 30594690)
- Olmesartan Medoxomil inhibits the reaction [Acetic Acid results in increased expression of RELA protein] (PMID 30594690)
- Olmesartan Medoxomil inhibits the reaction [Acetic Acid results in increased phosphorylation of RELA protein] (PMID 30594690)
- Olmesartan Medoxomil inhibits the reaction [Acetic Acid results in increased expression of TGFB1 protein] (PMID 30594690)
- Olmesartan Medoxomil inhibits the reaction [Acetic Acid results in increased expression of TNF protein] (PMID 30594690)
- Olmesartan Medoxomil inhibits the reaction [Amiodarone results in increased expression of TNF mRNA] (PMID 26781185)
- Olmesartan Medoxomil inhibits the reaction [Dextran Sulfate results in increased expression of TNF protein] (PMID 23665423)

Effects on cell and tissue processes:
- Olmesartan Medoxomil inhibits the reaction [Acetic Acid results in decreased glutathione biosynthetic process], in Colon (PMID 30594690)
- Olmesartan Medoxomil inhibits the reaction [Acetic Acid results in increased leukocyte migration involved in inflammatory response], in Intestinal Mucosa (PMID 30594690)
- Olmesartan Medoxomil results in decreased lipid biosynthetic process, in Liver (PMID 18501344)
- Olmesartan Medoxomil inhibits the reaction [Acetic Acid results in increased lipid catabolic process], in Colon (PMID 30594690)
- Olmesartan Medoxomil inhibits the reaction [Amiodarone results in increased lipid catabolic process], in Lung (PMID 26781185)
- Olmesartan Medoxomil results in decreased membrane lipid catabolic process, in Kidney (PMID 17891346)
- Olmesartan Medoxomil inhibits the reaction [Acetic Acid results in increased necrotic cell death], in Intestines (PMID 30594690)
- Olmesartan Medoxomil results in decreased response to oxidative stress, in Kidney (PMID 17891346)
- Olmesartan Medoxomil results in decreased response to oxidative stress, in Liver (PMID 18501344)
- Olmesartan Medoxomil inhibits the reaction [Amiodarone results in increased superoxide dismutase activity], in Lung (PMID 26781185)
